L-isoleucine biosynthesis in Bordetella parapertussis (strain 12822 / ATCC BAA-587 / NCTC 13253)

Class: Amino-acid biosynthesis

Sub-pathway: L-isoleucine from 2-oxobutanoate
Step 2 of 4: Ketol-acid reductoisomerase (NADP(+)), gene ilvC (BPP3435), UniProt Q7W566, EC 1.1.1.86
  (2R)-2,3-dihydroxy-3-methylbutanoate + NADP(+) = (2S)-2-acetolactate + NADPH + H(+) [RHEA:22068]
  (2R,3R)-2,3-dihydroxy-3-methylpentanoate + NADP(+) = (S)-2-ethyl-2-hydroxy-3-oxobutanoate + NADPH + H(+) [RHEA:13493]
  Cofactors: Mg(2+)
  Evidence for the pathway: by sequence model
Step 3 of 4: Dihydroxy-acid dehydratase 1, gene ilvD1 (BPP0429), UniProt Q7WC98, EC 4.2.1.9
  (2R)-2,3-dihydroxy-3-methylbutanoate => 3-methyl-2-oxobutanoate + H2O [RHEA:24809]
  (2R,3R)-2,3-dihydroxy-3-methylpentanoate => (S)-3-methyl-2-oxopentanoate + H2O [RHEA:27694]
  Cofactors: [2Fe-2S] cluster, Mg(2+)
  Evidence for the pathway: by sequence model
Step 3 of 4: Dihydroxy-acid dehydratase 2, gene ilvD2 (BPP3770), UniProt Q7W497, EC 4.2.1.9
  (2R)-2,3-dihydroxy-3-methylbutanoate => 3-methyl-2-oxobutanoate + H2O [RHEA:24809]
  (2R,3R)-2,3-dihydroxy-3-methylpentanoate => (S)-3-methyl-2-oxopentanoate + H2O [RHEA:27694]
  Cofactors: [2Fe-2S] cluster, Mg(2+)
  Function: Functions in the biosynthesis of branched-chain amino acids. Catalyzes the dehydration of (2R,3R)-2,3-dihydroxy-3-methylpentanoate (2,3-dihydroxy-3-methylvalerate) into 2-oxo-3-methylpentanoate (2-oxo-3-methylvalerate) and of (2R)-2,3-dihydroxy-3-methylbutanoate (2,3-dihydroxyisovalerate) into 2-oxo-3-methylbutanoate (2-oxoisovalerate), the penultimate precursor to L-isoleucine and L-valine, respectively.
  Evidence for the pathway: by sequence model
